Zymosterol biosynthesis in Saccharomyces cerevisiae (strain ATCC 204508 / S288c) (Baker's yeast)

Class: Steroid biosynthesis

Sub-pathway: zymosterol from lanosterol
Step 1 of 6: Lanosterol 14-alpha demethylase CYP51, gene ERG11 (YHR007C), UniProt P10614, EC 1.14.14.154
  a 14alpha-methyl steroid + 3 reduced [NADPH--hemoprotein reductase] + 3 O2 => a Delta(14) steroid + formate + 3 oxidized [NADPH--hemoprotein reductase] + 4 H2O + 4 H(+) [RHEA:54028] PMID:105731, PMID:1872829, PMID:3543000, PMID:369554
  a 14alpha-methyl steroid + reduced [NADPH--hemoprotein reductase] + O2 => a 14alpha-hydroxymethyl steroid + oxidized [NADPH--hemoprotein reductase] + H2O + H(+) [RHEA:68060] PMID:3543000
  a 14alpha-hydroxymethyl steroid + reduced [NADPH--hemoprotein reductase] + O2 => a 14alpha-formyl steroid + oxidized [NADPH--hemoprotein reductase] + 2 H2O + H(+) [RHEA:68064] PMID:3543000
  a 14alpha-formyl steroid + reduced [NADPH--hemoprotein reductase] + O2 => a Delta(14) steroid + formate + oxidized [NADPH--hemoprotein reductase] + H2O + 2 H(+) [RHEA:68068] PMID:3543000
  lanosterol + 3 reduced [NADPH--hemoprotein reductase] + 3 O2 => 4,4-dimethyl-5alpha-cholesta-8,14,24-trien-3beta-ol + formate + 3 oxidized [NADPH--hemoprotein reductase] + 4 H2O + 4 H(+) [RHEA:25286] PMID:105731, PMID:1872829, PMID:369554, PMID:3543000
  lanosterol + reduced [NADPH--hemoprotein reductase] + O2 => 32-hydroxylanosterol + oxidized [NADPH--hemoprotein reductase] + H2O + H(+) [RHEA:75103] PMID:3543000
  32-hydroxylanosterol + reduced [NADPH--hemoprotein reductase] + O2 => 32-oxolanosterol + oxidized [NADPH--hemoprotein reductase] + 2 H2O + H(+) [RHEA:75107] PMID:3543000
  32-oxolanosterol + reduced [NADPH--hemoprotein reductase] + O2 => 4,4-dimethyl-5alpha-cholesta-8,14,24-trien-3beta-ol + formate + oxidized [NADPH--hemoprotein reductase] + H2O + 2 H(+) [RHEA:75111] PMID:3543000
  Cofactors: heme
  Location: Endoplasmic reticulum membrane; Single-pass membrane protein
  Evidence for the pathway: experimental (PMID:105731, PMID:369554)
Step 2 of 6: Delta(14)-sterol reductase ERG24, gene ERG24 (YNL280C), UniProt P32462, EC 1.3.1.70
  4,4-dimethyl-5alpha-cholesta-8,14,24-trien-3beta-ol + NADPH + H(+) => 4,4-dimethyl-5alpha-cholesta-8,24-dien-3beta-ol + NADP(+) [RHEA:18561] PMID:8125337
  Regulation: Inhibited by the morpholine antifungal drug fenpropimorph.
  Location: Membrane; Multi-pass membrane protein
  Evidence for the pathway: experimental (PMID:1418625, PMID:8125337)
Step 3 of 6: C-4 methylsterol oxidase ERG25, gene ERG25 (YGR060W), UniProt P53045, EC 1.14.18.-
  4,4-dimethyl-5alpha-cholesta-8,24-dien-3beta-ol + 6 Fe(II)-[cytochrome b5] + 3 O2 + 5 H(+) => 4beta-methylzymosterol-4alpha-carboxylate + 6 Fe(III)-[cytochrome b5] + 4 H2O [RHEA:55244] PMID:12880870, PMID:8552601
  4alpha-methylzymosterol + 6 Fe(II)-[cytochrome b5] + 3 O2 + 5 H(+) => 4alpha-carboxyzymosterol + 6 Fe(III)-[cytochrome b5] + 4 H2O [RHEA:47056] PMID:12880870
  Cofactors: Fe cation
  Location: Endoplasmic reticulum membrane; Single-pass membrane protein
  Evidence for the pathway: experimental (PMID:12880870, PMID:8552601)
Step 4 of 6: Sterol-4-alpha-carboxylate 3-dehydrogenase ERG26, decarboxylating, gene ERG26 (YGL001C), UniProt P53199, EC 1.1.1.170
  4beta-methylzymosterol-4alpha-carboxylate + NADP(+) => 3-dehydro-4-methylzymosterol + CO2 + NADPH [RHEA:33447] PMID:9811880
  Regulation: Inhibited by FR171456, a natural product with broad antifungal activity.
  Location: Endoplasmic reticulum membrane; Peripheral membrane protein
  Evidence for the pathway: experimental (PMID:9811880)
Step 5 of 6: 3-keto-steroid reductase ERG27, gene ERG27 (YLR100W), UniProt Q12452, EC 1.1.1.270
  3-dehydro-4alpha-methylzymosterol + NADPH + H(+) => 4alpha-methylzymosterol + NADP(+) [RHEA:36379] PMID:10535978
  Location: Endoplasmic reticulum membrane; Peripheral membrane protein. Lipid droplet
  Evidence for the pathway: experimental (PMID:10535978)
